Reaction: (2R,3R)-2,3-dihydroxy-3-methylpentanoate = (S)-3-methyl-2-oxopentanoate + H2O
Mass and charge balanced.
Compounds:
- (2R,3R)-2,3-dihydroxy-3-methylpentanoate (MNXM1202; chebi:49258), C6H11O4, charge -1, SMILES CC[C@@](C)(O)[C@@H](O)C(=O)[O-]
- (S)-3-methyl-2-oxopentanoate (MNXM1363845; chebi:35146), C6H9O3, charge -1, SMILES CC[C@H](C)C(=O)C(=O)[O-]
- H2O (WATER; mnx:WATER), H2O, charge 0, SMILES [H]O[H]

The same reaction in each source database:
- KEGG: (R)-2,3-Dihydroxy-3-methylpentanoate <=> (S)-3-Methyl-2-oxopentanoic acid + H2O
- MetaCyc: (R)-2,3-dihydroxy-3-methylpentanoate => (3S)-3-methyl-2-oxopentanoate + H2O
- Rhea: (2R,3R)-2,3-dihydroxy-3-methylpentanoate = (S)-3-methyl-2-oxopentanoate + H2O
- ModelSEED: 2,3-Dihydroxy-3-methylvalerate = H2O + 3MOP
- VMH: (R)-2,3-Dihydroxy-3-methylpentanoate => Water + 3-methyl-2-oxopentanoate

Names: (R)-2,3-dihydroxy-3-methylpentanoate hydro-lyase; 2,3-Dihydroxy-3-methylvalerate dehydratase; (R)-2,3-Dihydroxy-3-methylpentanoate hydro-lyase; Dihydroxy-acid dehydratase; Dihydroxy-acid dehydratase (2,3-dihydroxy-3-methylpentanoate); R05070; dihydroxy-acid dehydratase; DIHYDROXYMETVALDEHYDRAT-RXN.c; DIHYDROXYMETVALDEHYDRAT-RXN.d; Dihydroxy-acid dehydratase, mitochondrial; ILV3_3; DIHYDROXYMETVALDEHYDRAT-RXN; reac_297; dihydroxy-acid dehydratase, chloroplast; R_DHADh
EC numbers: 4.2.1.9 (dihydroxy-acid dehydratase)
Source identifiers: KEGG R05070, MetaCyc DIHYDROXYMETVALDEHYDRAT-RXN, Rhea 27694, ModelSEED rxn03437, ModelSEED rxn19545, ModelSEED rxn27818, ModelSEED rxn30145, ModelSEED rxn30658, ModelSEED rxn35528, VMH DHAD2
MetaNetX MNXR198617
